# BOS complex, NOMO1 variant
Type: complex
Organism: Homo sapiens
Identifier: SIGNOR-C580
Members: NOMO1, NCLN, TMEM147

Curated causal relations that act on it:
NCLN (BOS complex subunit NCLN) is a component of BOS complex, NOMO1 variant (complex).
  Evidence (PMID 36261522; Homo sapiens): Here we define the composition, function and assembly of a translocon specialized for multipass membrane protein biogenesis3. This 'multipass translocon' is distinguished by three components that selectively bind the ribosome-Sec61 complex during multipass protein synthesis: the GET- and EMC-like (GEL), protein associated with translocon (PAT) and back of Sec61 (BOS) complexes.

NOMO1 (BOS complex subunit NOMO1) is a component of BOS complex, NOMO1 variant (complex).
  Evidence (PMID 36261522; Homo sapiens): Here we define the composition, function and assembly of a translocon specialized for multipass membrane protein biogenesis3. This 'multipass translocon' is distinguished by three components that selectively bind the ribosome-Sec61 complex during multipass protein synthesis: the GET- and EMC-like (GEL), protein associated with translocon (PAT) and back of Sec61 (BOS) complexes. This 'multipass translocon' also contains CCDC47 and a three-protein complex comprising TMEM147, nicalin and NOMO13 (hereafter termed the BOS complex).

TMEM147 (BOS complex subunit TMEM147) is a component of BOS complex, NOMO1 variant (complex).
  Evidence (PMID 36261522; Homo sapiens): Here we define the composition, function and assembly of a translocon specialized for multipass membrane protein biogenesis3. This 'multipass translocon' is distinguished by three components that selectively bind the ribosome-Sec61 complex during multipass protein synthesis: the GET- and EMC-like (GEL), protein associated with translocon (PAT) and back of Sec61 (BOS) complexes.